[myelin-proteolipid] O-palmitoyltransferase
Rhea reaction RHEA:67388

Enzyme classification: EC 2.3.1.100, [myelin-proteolipid] O-palmitoyltransferase
Equation: L-cysteinyl-[myelin proteolipid protein] + hexadecanoyl-CoA = S-hexadecanoyl-L-cysteinyl-[myelin proteolipid protein] + CoA
Left side:
- L-cysteinyl-[myelin proteolipid protein]: GENERIC:17254; reactive part L-cysteine residue (CHEBI:29950)
- hexadecanoyl-CoA [palmitoyl-CoA(4−)]: CHEBI:57379; formula C37H62N7O17P3S, charge -4; SMILES CCCCCCCCCCCCCCCC(=O)SCCNC(=O)CCNC(=O)[C@H](O)C(C)(C)COP(=O)([O-])OP(=O)([O-])OC[C@H]1O[C@@H](n2cnc3c(N)ncnc32)[C@H](O)[C@@H]1OP(=O)([O-])[O-]
Right side:
- S-hexadecanoyl-L-cysteinyl-[myelin proteolipid protein]: GENERIC:17255; reactive part S-hexadecanoyl-L-cysteine residue (CHEBI:74151)
- CoA [coenzyme A(4−)]: CHEBI:57287; formula C21H32N7O16P3S, charge -4; SMILES CC(C)(COP(=O)([O-])OP(=O)([O-])OC[C@H]1O[C@@H](n2cnc3c(N)ncnc32)[C@H](O)[C@@H]1OP(=O)([O-])[O-])[C@@H](O)C(=O)NCCC(=O)NCCS
Reaction SMILES (left to right): *N[C@@H](CS)C(*)=O.CCCCCCCCCCCCCCCC(=O)SCCNC(=O)CCNC(=O)[C@H](O)C(C)(C)COP(=O)([O-])OP(=O)([O-])OC[C@H]1O[C@@H](N2C=NC3=C2N=CN=C3N)[C@H](O)[C@@H]1OP(=O)([O-])[O-]>>*N[C@@H](CSC(=O)CCCCCCCCCCCCCCC)C(*)=O.CC(C)(COP(=O)([O-])OP(=O)([O-])OC[C@H]1O[C@@H](N2C=NC3=C2N=CN=C3N)[C@H](O)[C@@H]1OP(=O)([O-])[O-])[C@@H](O)C(=O)NCCC(=O)NCCS
Status: approved, chemically balanced.
Cross-references: MetaCyc 2.3.1.100-RXN; KEGG R04022
Specific form of: L-cysteinyl-[protein] + hexadecanoyl-CoA = S-hexadecanoyl-L-cysteinyl-[protein] + CoA (RHEA:36683)

Literature: PMID:3818589
